Relations of Homo sapiens glycochenodeoxycholate in Recon X, through Pathway Commons
These relations were computed from reaction records, so a cited paper may support only one of the underlying steps.

glycochenodeoxycholate is produced from chenodeoxycholoyl-CoA [PMID 6884990, 12810727]; glycine [PMID 6884990, 12810727].
glycochenodeoxycholate is used to produce chenodeoxycholoyl-CoA [PMID 6884990, 12810727]; glycine [PMID 6884990, 12810727].
glycochenodeoxycholate reacts with coenzyme A(4-) [PMID 6884990, 12810727].